RbsR regulon
Lactobacillus rhamnosus GG, RegPrecise 3

Biological process: Ribose utilization
Effector: Ribose
Regulator family: LacI
Regulator locus tag: LGG_00372
Regulog: RbsR - Lactobacillaceae
Regulator type: Transcription factor
Regulation mode: repressor
Size: 2 genes in 1 operons
Method: comparative genomics reconstruction; positions are relative to the first gene's start codon

Regulated operons:
Operon rbsR-rbsK
  Site: TAAGTAAAACGTTTTACCTA at -46 (score 6.7)
  rbsR (LGG_00372): Transcriptional repressor of ribose utilization, LacI family
  rbsK (LGG_00373): Ribokinase (EC 2.7.1.15)
